caloxin 1b1
Homo sapiens, Comparative Toxicogenomics Database, MeSH C510327

Interactions in context:
- caloxin 1b1 inhibits the reaction [ATP2B1 protein results in increased export of Calcium] (PMID 16452157)
- caloxin 1b1 inhibits the reaction [ATP2B4 protein results in increased export of Calcium] (PMID 16452157)
